Target: RPLP0
Organism: Homo sapiens
Identifier: P05388
Protein name: Large ribosomal subunit protein uL10

Regulation collected from pathway and interaction resources:
- Signalling regulators without a cited paper, each activates RPLP0: EIF5B, EIF6 [Wang]
- Signalling regulators without a cited paper, each acts on RPLP0: MAP3K14, MAP3K7 [PhosphoPoint]
- EZH2 (Histone-lysine N-methyltransferase EZH2) induces transcription of RPLP0 [TRRUST; PMID 17676662]
- hsa-miR-4731-5p targets the mRNA of RPLP0 [miRTarBase; PMID 35342398]
- Binding partners, no direction known: CCNDBP1 [HINT, IntAct; PMID 17621266, 33961781, 25416956]; GAS7 [DOMINO, SPIKE; PMID 16055720]; KRI1 [HINT, HPRD, SPIKE; PMID 33961781, 16169070]; PAFAH1B2 [HPRD, SPIKE; PMID 16169070]; RPL19 [HINT, Wang; PMID 33961781, 35271311]; RPL4 [HINT, Wang; PMID 33961781, 35271311]; RPL5 [HINT, Wang; PMID 33961781, 35271311]; RPLP1 [HINT, Wang; PMID 23636399, 33961781]; RPLP2 [HINT, Wang; PMID 23636399, 33961781]; SMAD3 [HPRD, SPIKE; PMID 15231748, 16189514]; STAU1 [HINT, HPRD, InnateDB, IntAct, SPIKE; PMID 15303970, 33961781, 15121898, 16049941, 17145710]; UBA52 [HINT, Wang; PMID 23636399, 32680882]

Intercellular roles and location: ecm, intracellular
NetPath pathways: Epidermal growth factor receptor (EGFR)